Mknk1: innate immunity interactions
Curated in InnateDB. Organism: Mus musculus.

- Mknk1 interacts with Eif4e (physical association). affinity chromatography technology, embryonic fibroblast cell line, PMID 17689282
- Phosphorylation of Mknk1 by Mapk1 (phosphorylation reaction; Mapk1 as enzyme, Mknk1 as enzyme target). in-gel kinase assay, PMID 9155017
- Phosphorylation of Mknk1 by Pak2 (phosphorylation; Mknk1 as enzyme target, Pak2 as enzyme). protein kinase assay, PMID 15234964
- Phosphorylation of EIF4E by Mknk1 (phosphorylation reaction; Mknk1 as enzyme, EIF4E as enzyme target). in-gel kinase assay, PMID 9155017
- Tal1 interacts with Mknk1 (physical association; Mknk1 dna). chromatin immunoprecipitation assay, hematopoietic progenitor cell, hematopoietic cell line, PMID 19346495